BceR regulon
Oceanobacillus iheyensis HTE831, RegPrecise 3

Biological process: Bacitracin resistance
Effector: BceS, sensor histidine kinase (bacitracin)
Regulator family: OmpR
Regulator locus tag: OB0831
Regulog: BceR - Bacillales
Regulator type: Transcription factor
Regulation mode: activator
Size: 2 genes in 1 operons
Method: comparative genomics reconstruction; positions are relative to the first gene's start codon

Regulated operons:
Operon bceA-bceB
  Site: TGTGAC-(5)-TGTCAC at -115 (score 7.9)
  bceA (OB0833): ABC transporter involved in bacitracin resistance (ATP-binding protein)
  bceB (OB0834): ABC transporter involved in bacitracin resistance (permease)
